MNXR206662: reaction in the MetaNetX namespace

Reaction: 12,13-Dihydroxyoleic acid (MNXM1370725) = H(+) (MNXM1) + (12R,13S)-epoxy-(9Z)-octadecenoate (MNXM91839) + H2O (WATER)
Mass and charge balanced.
Compounds:
- 12,13-Dihydroxyoleic acid (MNXM1370725; lipidmapsM:LMFA02000302), C18H34O4, charge 0, SMILES CCCCC[C@H](O)[C@@H](O)C/C=C\CCCCCCCC(=O)O
- H(+) (MNXM1; mnx:PROTON), H, charge 1, SMILES [H+]
- (12R,13S)-epoxy-(9Z)-octadecenoate (MNXM91839; chebi:194416), C18H31O3, charge -1, SMILES CCCCC[C@@H]1O[C@@H]1C/C=C\CCCCCCCC(=O)[O-]
- H2O (WATER; mnx:WATER), H2O, charge 0, SMILES [H]O[H]

The same reaction in each source database:
- VMH RE3258C: Water + 12(13)-EpOME => 12,13-hydroxyoctadec-9(Z)-enoate
- VMH RE3258R: Water + 12(13)-EpOME => 12,13-hydroxyoctadec-9(Z)-enoate
